# SPOA0375 regulon

Organism: Silicibacter pomeroyi DSS-3
Source: RegPrecise 3
Regulator type: Transcription factor
Size: 5 genes in 2 operons
Method: comparative genomics reconstruction; positions are relative to the first gene's start codon

Regulated operons:
Operon SPOA0374-SPOA0373-SPOA0372
  Site: CTGTCACCCG-(12)-CTGTCACTTT at -96 (score 8.8)
  SPOA0374: TRAP-type C4-dicarboxylate transport system, periplasmic component
  SPOA0373: TRAP-type C4-dicarboxylate transport system, large permease component
  SPOA0372: TRAP-type C4-dicarboxylate transport system, small permease component
Operon COG596 (MhpC)-COG1012 (PutA)
  Site: CTGTCCCTTC-(12)-CTGTCTCTCG at 16 (score 8.4)
  COG596 (MhpC) (SPOA0376): Epoxide hydrolase domain protein
  COG1012 (PutA) (SPOA0377): NAD-dependent Aldehyde dehydrogenase (EC 1.2.1.3)

Regulator family: GntR/Others
Regulator locus tag: SPOA0375
Regulog: SPOA0375 - Rhodobacterales
